Reaction: beta-D-galactose (MNXM112) + 4-bromophenol (MNXM6869) = 4-Bromophenyl-beta-D-galactopyranoside (MNXM166328) + H2O (WATER)
Not balanced or not checked.
Compounds:
- beta-D-galactose (MNXM112; chebi:27667), C6H12O6, charge 0, SMILES OC[C@H]1O[C@@H](O)[C@H](O)[C@@H](O)[C@H]1O
- 4-bromophenol (MNXM6869; chebi:47248), C6H5BrO, charge 0, SMILES OC1=CC=C(Br)C=C1
- 4-Bromophenyl-beta-D-galactopyranoside (MNXM166328; sabiorkM:24729)
- H2O (WATER; mnx:WATER), H2O, charge 0, SMILES [H]O[H]

The same reaction in each source database:
- SABIO-RK: H2O + 4-Bromophenyl-beta-D-galactopyranoside = beta-D-Galactose + 4-Bromophenol

Names: beta-galactosidase
EC numbers: 3.2.1.23 (beta-galactosidase)
Source identifiers: SABIO-RK 9913
MetaNetX MNXR141816
